Organism: Homo sapiens
Source: CancerGeneCensus, chr band

Members (4):
1. ASXL2, DNMT3A, NCOA1, WDCP

Category: 2p23.3